Cytochrome c oxidase subunit 5A, mitochondrial (gene COX5A, UniProt P00426, BMDBP00007)

Organism: Bos taurus
Type: enzyme
General function: Involved in cytochrome-c oxidase activity
Specific function: This is the heme A-containing chain of cytochrome c oxidase, the terminal oxidase in mitochondrial electron transport.

Associated metabolites:
Iron; Heme